A drug

[Properties]
Formula: C26H27N3O5S
Exact mass: 493.1671
Mol weight: 493.58

[Efficacy]
Antiviral, NS5B polymerase inhibitor

[Targets]
HCV NS5B polymerase

[Pathways of the targets]
Viral genome structure (ko03230)
Viral replication (ko03240)
Hepatitis C (ko05160)

[Class]
Antiviral
DG03198  Anti-HCV agent
DG02000  HCV NS5B polymerase inhibitor

This drug is Dasabuvir (USAN/INN).
KEGG drug D10553

[Classification]
Anatomical Therapeutic Chemical (ATC) classification > J ANTIINFECTIVES FOR SYSTEMIC USE > J05 ANTIVIRALS FOR SYSTEMIC USE > J05A DIRECT ACTING ANTIVIRALS > J05AP Antivirals for treatment of HCV infections > J05AP09 Dasabuvir
Drug groups > Antiviral > DG03198  Anti-HCV agent > DG02000  HCV NS5B polymerase inhibitor > DG01886  Dasabuvir
Antimicrobials > Antivirals > Genome replication inhibitor > HCV NS5A/NS5B inhibitor

[Comment]
ATC code: J05AP09
Chemical structure group: DG01886

[Cross-references]
CAS: 1132935-63-7
PubChem: 254741515
